Pathway: 4-hydroxyphenylacetate degradation
Organism: Shigella flexneri

Class: Aromatic compound metabolism

Sub-pathway: pyruvate and succinate semialdehyde from 4-hydroxyphenylacetate
Step 7 of 7: 4-hydroxy-2-oxo-heptane-1,7-dioate aldolase, gene hpcH (SF4379), UniProt Q83P19, EC 4.1.2.52
  4-hydroxy-2-oxoheptanedioate = succinate semialdehyde + pyruvate [RHEA:25788]
  Cofactors: a divalent metal cation
  Function: Catalyzes the reversible retro-aldol cleavage of 4-hydroxy-2-ketoheptane-1,7-dioate (HKHD) to pyruvate and succinic semialdehyde.
  Evidence for the pathway: by sequence model
